SDCBP
Type: protein
Organism: Homo sapiens
Identifier: O00560
Protein name: Syntenin-1

Targets:
SDCBP up-regulates the activity of p38 (protein family) (indirect). PMID 25122212
SDCBP up-regulates the activity of SOX4 by binding. PMID 11498591